Organism: Comamonadaceae
Source: RegPrecise 3
Regulator type: Transcription factor
Regulation mode: repressor
Genomes: Acidovorax sp. JS42 (11 genes); Polaromonas sp. JS666 (13 genes); Rhodoferax ferrireducens DSM 15236 (11 genes); Polaromonas naphthalenivorans CJ2 (12 genes); Leptothrix cholodnii SP-6 (9 genes); Acidovorax avenae subsp. citrulli AAC00-1 (9 genes); Delftia acidovorans SPH-1 (15 genes); Comamonas testosteroni KF-1 (15 genes); Variovorax paradoxus S110 (6 genes)
Most common sites: ATTGACGTTTACGTAAAC, GTTTACGTAAACGTCAAT, ATTGACGTTTACGTCAAC, GTTTACGTAAACGTCAAG, GTTTACGTCAACGTCAAT, GTTTACGTAAACGTAATA

Regulated gene orthologs, most conserved first:
- cah (Carbonic anhydrase (EC 4.2.1.1)): 9 of 9 genomes (Ajs_3778, Bpro_4189, Rfer_3841, Pnap_0456, Lcho_4203, Aave_4370, Daci_5990, CtesDRAFT_4407, Vapar_4734)
- aceK (Isocitrate dehydrogenase phosphatase (EC 2.7.11.5)/kinase (EC 3.1.3.-)): 9 of 9 genomes (Ajs_3777, Bpro_4188, Rfer_3840, Pnap_0457, Lcho_4204, Aave_4369, Daci_5989, CtesDRAFT_4408, Vapar_4733)
- ivdA (Acetyl-CoA C-acyltransferase (EC 2.3.1.16)): 9 of 9 genomes (Ajs_3776, Bpro_4187, Rfer_3839, Pnap_0458, Lcho_4205, Aave_4368, Daci_5988, CtesDRAFT_4409, Vapar_4732)
- ivdC (Isovaleryl-CoA dehydrogenase (EC 1.3.99.10); Acyl-CoA dehydrogenase, short-chain specific (EC 1.3.99.2)): 9 of 9 genomes (Ajs_3774, Bpro_4185, Rfer_3838, Pnap_0459, Lcho_4207, Aave_4365, Daci_5985, CtesDRAFT_4413, Vapar_4730)
- liuR (Predicted transcriptional regulator LiuR of leucine degradation pathway, MerR family): 9 of 9 genomes (Ajs_3780, Bpro_4192, Rfer_3843, Pnap_0453, Lcho_4201, Aave_4372, Daci_5993, CtesDRAFT_4404, Vapar_4735)
- paaH (3-hydroxyacyl-CoA dehydrogenase): 8 of 9 genomes (Ajs_1606, Bpro_3093, Rfer_2204, Pnap_1609, Lcho_2559, Aave_2867, Daci_4744, CtesDRAFT_5453)
- liuA (Isovaleryl-CoA dehydrogenase (EC 1.3.99.10); Acyl-CoA dehydrogenase, short-chain specific (EC 1.3.99.2)): 7 of 9 genomes (Ajs_3779, Bpro_4190, Rfer_3842, Pnap_0455, Aave_4371, Daci_5991, CtesDRAFT_4406)
- etfB (Electron transfer flavoprotein, beta subunit): 6 of 9 genomes (Ajs_2810, Bpro_3143, Rfer_1957, Pnap_1223, Daci_2390, CtesDRAFT_0547)
- etfA (Electron transfer flavoprotein, alpha subunit): 6 of 9 genomes (Ajs_2809, Bpro_3142, Rfer_1958, Pnap_1224, Daci_2391, CtesDRAFT_0548)
- acdH (Acyl-CoA dehydrogenase (EC 1.3.99.3)): 6 of 9 genomes (Ajs_2808, Bpro_3141, Rfer_1959, Pnap_1225, Daci_2393, CtesDRAFT_1104)
- paaI (Phenylacetic acid degradation protein paaI): 5 of 9 genomes (Bpro_4191, Pnap_0454, Lcho_4202, Daci_5992, CtesDRAFT_4405)
- mcm (Methylmalonyl-CoA mutase (EC 5.4.99.2)): 4 of 9 genomes (Bpro_4054, Rfer_3612, Pnap_3524, Lcho_3844)
- livK (Branched-chain amino acid ABC transport system, periplasmic binding component): 2 of 9 genomes (Daci_2392, CtesDRAFT_0549)
- Daci_5984 (Alpha/beta hydrolase fold (EC 3.8.1.5)): 1 of 9 genomes (Daci_5984)

Regulog: LiuR - Comamonadaceae
Biological process: Branched-chain amino acid degradation
Regulator family: MerR
